MNXR187490: reaction in the MetaNetX namespace

Reaction: (25S)-3-oxocholest-4-en-26-ol + 2 Oxidized-ferredoxins + H2O = 2 H(+) + 2 Reduced-ferredoxins + O2 + cholest-4-en-3-one
Mass and charge balanced.
Compounds:
- (25S)-3-oxocholest-4-en-26-ol (MNXM145957; chebi:83860), C27H44O2, charge 0, SMILES C[C@H](CO)CCC[C@@H](C)[C@H]1CC[C@H]2[C@@H]3CCC4=CC(=O)CC[C@]4(C)[C@H]3CC[C@]12C
- Oxidized-ferredoxins (MNXM588581; seedM:cpd27757), Fe2S2*8, charge 6, SMILES [*][*][Fe+3]1([*][*])S[Fe+3]([*][*])([*][*])S1
- H2O (WATER; mnx:WATER), H2O, charge 0, SMILES [H]O[H]
- H(+) (MNXM1; mnx:PROTON), H, charge 1, SMILES [H+]
- Reduced-ferredoxins (MNXM681091; seedM:cpd28082), Fe2S2*8, charge 5, SMILES [*][*][Fe+2]1([*][*])S[Fe+3]([*][*])([*][*])S1
- O2 (MNXM735438; chebi:15379), O2, charge 0, SMILES O=O
- cholest-4-en-3-one (MNXM973; chebi:16175), C27H44O, charge 0, SMILES CC(C)CCC[C@@H](C)[C@H]1CC[C@H]2[C@@H]3CCC4=CC(=O)CC[C@]4(C)[C@H]3CC[C@]12C

The same reaction in each source database:
- ModelSEED rxn47522: O2 + 2 H+ + Cholestenone + 2 Reduced-ferredoxins = H2O + 3-oxocholest-4-en-26-ol + 2 Oxidized-ferredoxins
